# (2R,3S)-catechin:NADP+ 4-oxidoreductase
KEGG reaction R06532

[Equation]
Leucocyanidin + NADPH + H+ <=> (+)-Catechin + NADP+ + H2O

[Compounds]
- H2O (C00001, H2O)
- NADPH (C00005, C21H30N7O17P3)
- NADP+ (C00006, C21H29N7O17P3)
- H+ (C00080, H)
- Leucocyanidin (C05906, C15H14O7)
- (+)-Catechin (C06562, C15H14O6)

[Substrate-product pairs]
- NADPH / NADP+ (RC00001)
- Leucocyanidin / (+)-Catechin (RC01552)

[Pathways]
- Flavonoid biosynthesis (map00941)
- Biosynthesis of secondary metabolites (map01110)

[Enzymes]
- leucoanthocyanidin reductase (EC 1.17.1.3)

[Orthologs]
- leucoanthocyanidin reductase (LAR, K13081)

[Comment]
- leucoanthocyanidin reductase
- possibly intermediate (quinone methide)

[Cross-references]
- RHEA: 10619
